Relations of Homo sapiens 3beta,7alpha-Dihydroxy-5-cholestenoate in Recon X, through Pathway Commons
The pairs below are inferred automatically from reactions and complexes. Any citations are for those, not for the pair itself.

3beta,7alpha-Dihydroxy-5-cholestenoate is produced from 7alpha,26-dihydroxycholesterol [PMID 9660774].